Automatic matches of the figure's words to Homo sapiens gene names (unchecked): ARF4, HMGB2

Caption: Regulatory network for the unified pigment biosynthesis pathway that consists of anthocyanin, flavonol, flavonoid, and leucopelar-gonidin and leucocyanidin biosynthesis. Green nodes represent pathway genes. All other nodes are TFs regardless of their colors. Light coral nodes represent positive known TFs of pigment biosynthesis. References are provided for those positive known TFs that are evidenced to regulate pigment synthesis pathway genes.
Paper: TGMI: an efficient algorithm for identifying pathway regulators through evaluation of triple-gene mutual interaction. Chathura Gunasekara, et al. Nucleic Acids Res. 2018 Jun 20;46(11):e67-e67. PMC6009660, F5
Pathway figure: Regulatory network for the unified pigment biosynthesis pathway
